paqr5a, progestin and adipoQ receptor family member Va (Danio rerio)

Lipid-related gene in the LIPID MAPS Proteome Database (LMP011647). Gene ID 393156. UniProt Q7ZVH1.

Synonyms: paqr5; zgc:56016
Alternate names: membrane progestin receptor gamma-A; mPR gamma-A; progestin and adipoQ receptor family member V-A
Function: Steroid membrane receptor. Binds progesterone. May be involved in oocyte maturation (By similarity). {ECO:0000250}.
Similarity: Belongs to the ADIPOR family. {ECO:0000305}.
Subcellular Location: Membrane {ECO:0000250}; Multi-pass membrane protein {ECO:0000250}.
GO function: receptor activity (IBA); steroid binding (IEA)
GO process: multicellular organismal development (IEA); oogenesis (IEA)
GO component: integral component of membrane (IEA)
Domains: AdipoR/Haemolysin-III-related